Pathway figure: Steady-state levels of TCA intermediates in control and KO livers and tumors and the expression of key enzymes in the glutaminolysis pathway
Paper: Genetic dissociation of glycolysis and the TCA cycle affects neither normal nor neoplastic proliferation. Laura E. Jackson, et al. Cancer Res. ;77(21):5795-5807. PMC5668145, F5
Candidate Homo sapiens genes, from OCR of the figure and alias matching: CTRL, GLS2, GAPDH, CS

Caption: Steady-state levels of TCA intermediates in control and KO livers and tumors and the expression of key enzymes in the glutaminolysis pathway. (A) All results are from those shown in and are expressed relative to those of control liver. Red: intermediates that were present at a higher level; green: intermediates that were present at a lower level; grey: intermediates that were not measured (succinyl-CoA and oxaloacetate); black: intermediates that did not change significantly. (B) Immunoblots of representative liver and tumor samples from control and KO mice showing expression of glutamate dehydrogenase 1/2 (GLDH) and glutaminase 2 (GLS2). GAPDH served as a loading control. (C) Citrate synthase activity measured in control and pKO livers and tumors. Error bars indicate the mean +/- SEM. Ctrl = control, pKO = pan-knockout, rKO = restricted KO, L = liver, T = tumor.
